Pathway figure: Metabolic pathway of cordycepin in O
Paper: Proteome sequencing and analysis of Ophiocordyceps sinensis at different culture periods. Bo Zhang, et al. BMC Genomics. 2020;21:886. PMC7731760, F5
Possible Homo sapiens genes, matched automatically to the figure's text: ADK, RRM1, RRM2, PURA, PURB

Caption: The metabolic pathway of cordycepin in O. sinensis zjut. The biosynthesis pathway of cordycepin was constructed based on the annotation of the O. sinensis zjut proteome. The dotted line represented the possible protein involved in the conversion of 3′-dAMP to cordycepin. The DEPs (ADK, adk, RRM1, surE) was shown with bold fonts. purH: IMP cyclohydrolase; AMDP: AMP deaminase; adk: Adenylate kinase; purA: Adenylosuccinate synthase; purB: Adenylosuccinate lyase; ADK: Adenosine kinase; surE: 5′-nucleotidase; E3.1.3.5: 5′-nucleotidase; RRM1: Ribonucleoside-diphosphate reductase subunit M1; RRM2: Ribonucleoside-diphosphate reductase subunit M2
